CAMKK2 pathway
Homo sapiens pathway, WikiPathways WP4874
Classified as: calcium/calcium-mediated signaling pathway; cancer

CaMKK2 is a 66–68-kDa serine kinase, consists of unique N- and C-terminal domains and a central Ser/Thr-directed kinase domain that is followed by a regulatory domain composed of overlapping autoinhibitory and CaM-binding regions (PMID:9335539). CAMKK2 is activated once calmodulin (CALM1) binds with CAAMKK2. The most well-characterized substrates of CaMKK2 are CaMKI, CaMKIV and AMPKα. CaMKK2 phosphorylates CaMKIV, CaMKI and AMPKα on activation loop Thr residues (Thr-200, Thr-177 and Thr-172, respectively), which increases their kinase activities (PMID:9822657). CaMKK2 is present in many areas of the brain, including the olfactory bulb, hippocampus, dentate gyrus, amygdala, hypothalamus, and cerebellum (PMID:9822657, 12654522).
The creation of this pathway is described in Najar et al.

Interactions (the order is not curated; it follows the arrows of the diagram):
1. PRKAA2 {T172} -> TBC1D4 {T642} (dashed line)
2. Apigenin is linked to CAMKK2
3. CAMKK2 -> PRKAA2 {T172} (dashed line)
4. CAMKK2 -> CAMK1 (dashed line)
5. CAMKK2 -> ARHGEF7 {S516}:GIT1 complex (dashed line)
6. CAMKK2 -> PFKFB2 (dashed line)
7. CAMKK2 -> ACACA {S79} (dashed line)
8. CAMKK2 -> CAMK4 {P} (dashed line)
9. CAMKK2 -> TSC2 {T1462} (dashed line)
10. CAMKK2 -> MAPK14 {Y122} (dashed line)
11. CAMKK2 -> MAPK1:MAPK3 complex (dashed line)
12. CAMKK2 -> EIF4EBP1 {T37, T46, S65} [nucleus] (dashed line)
13. PRKAA2 {T172} -> SMC1 (SMC1A) (dashed line)
14. PRKAA2 {T172} -| TSC1 (dashed line)
15. PRKAA2 {T172} -> CRTC2 (dashed line)
16. PRKAA2 {T172} -> ACACA {S79} (dashed line)
17. PRKAA2 {T172} -| RPS6KB1 (dashed line)
18. PRKAA2 {T172} -> PRKCA {T639} (dashed line)
19. PRKAA2 {T172} -> SIRT1 (dashed line)
20. PRKAA2 {T172} -> NOS3 {S1177} (dashed line)
21. PRKAA2 {T172} -> NOS1 (dashed line)
22. PRKAA2 {T172} -> MAPK14 {Y122} (dashed line)
23. PRKAA2 {T172} -> RPTOR (dashed line)
24. PRKAA2 {T172} -| MAP1LC3B (dashed line)
25. PRKAA2 {T172} -> AKT {T308, S473} (dashed line)
26. PRKAA2 {T172} -> EP300 {S1834}:CREB1 complex (dashed line)
27. PRKAA2 {T172} -> SQSTM1 (dashed line)
28. PRKAA2 {T172} -> NRF2:KEAP1 complex (dashed line)
29. PRKAA2 {T172} -> FOXO3A {S321, S318} (dashed line)
30. PRKAA2 {T172} -> EIF4EBP1 {T37, T46, S65} [nucleus] (dashed line)
31. PRKAA2 {T172} is linked to Anaerobic metabolism [nucleus] + MAPK1:MAPK3 complex
32. SMC1 (SMC1A) -> ACACA {S79} (dashed line)
33. ACACA {S79} -> RPS6 (dashed line)
34. ACACA {S79} -| RPS6KB1 {T389} (dashed line)
35. MAPK14 {Y122} -> RELA (dashed line)
36. RPTOR -| MTOR {S2448} (dashed line)
37. RPTOR -| RPS6KB1 {T389} (dashed line)
38. MTOR {S2448} -> RPS6KB1 {T389} (dashed line)
39. AKT {T308, S473} -> EP300 {S1834}:CREB1 complex (dashed line)
40. AKT {T308, S473} -> ULK1 {S757, 317, S555} (dashed line)
41. AKT {T308, S473} -> IRS-1 {S636, S639} (dashed line)
42. AKT {T308, S473} -> FOXO3A {S321, S318} (dashed line)
43. EP300 {S1834}:CREB1 complex -> CREB1 [nucleus] (dashed line)
44. NRF2:KEAP1 complex -> MAF:NRF2 (NFE2L2) complex (dashed line)
45. MAF:NRF2 (NFE2L2) complex is linked to Cell proliferation and migration [nucleus] + CAMKK2 + Activation (also taking part, side not shown in the drawing: NU [nucleus]; with PRKAA2 {T172}, AKT {T308, S473}, SQSTM1, ULK1 {S757, 317, S555}, CAMKK2, HDCA4 (HDAC4), RELA, RPS6KB1 {T389}, MAPK14 {Y122}, CREB1 [nucleus]; this step -> PLAC8 [nucleus] (transcription/translation); this step -> TBXT [nucleus] (transcription/translation); this step -> CD28 [nucleus] (transcription/translation); this step -> SLC38A5 [nucleus] (transcription/translation); this step -> CCL5 [nucleus] (transcription/translation))
46. Cell proliferation and migration [nucleus] drives transcription or translation of HMOX1 [nucleus]
47. Cell proliferation and migration [nucleus] drives transcription or translation of VCAM1 [nucleus]
48. EIF4EBP1 {T37, T46, S65} [nucleus] -| MTOR {S2448} (dashed line)
49. EIF4EBP1 {T37, T46, S65} [nucleus] -> MTOR {S2448} (dashed line)
50. CAMK1 -> AKT {T308, S473} (dashed line)
51. CAMK1 -> MAPK1:MAPK3 complex (dashed line)
52. ARHGEF7 {S516}:GIT1 complex -> RAC1 (dashed line)
53. RAC1 -> PAK1 (dashed line)
54. CAMK4 {P} -> HDCA4 (HDAC4) (dashed line)
55. CAMK4 {P} -> IRS-1 {S636, S639} (dashed line)
56. Eugenol is linked to CAMKK2
57. Glyceollin is linked to CAMKK2
58. Estrogen is linked to CAMKK2
59. Isorhamnetin is linked to CAMKK2
60. Bupivacaine is linked to CAMKK2
61. Adropin (ENHO) is linked to CAMKK2
62. Caulerpin is linked to CAMKK2
63. Quercetin is linked to CAMKK2
64. Ramipril is linked to CAMKK2
65. Betulinic acid is linked to CAMKK2
66. Oxytocin is linked to CAMKK2
67. Poly unsaturated fatty acids -| CAMKK2
68. Withdrawal of essential amino acids. -| CAMKK2
69. CHRM3 -> CAMKK2 (dashed line)
70. Theasinensins -> CAMKK2 (dashed line)
71. Homocysteine sulfinic acid -> CAMKK2 (dashed line)
72. Hydrogen sulphide -> CAMKK2 (dashed line)
73. Ca²⁺ -> CALM1 (dashed line)
74. CALM1 is linked to CAMKK2
75. INN (GHRH) -> CAMKK2 (dashed line)
76. GDH1 is linked to CAMKK2
77. WFS1 -> CAMKK2 (dashed line)
78. Laminar shear stress -> CAMKK2 (dashed line)
79. [Hypoxia] -> CAMKK2 (dashed line)
80. ICAM1 -> CAMKK2 (dashed line)
81. DRP1 (DNM1L) is linked to CAMKK2
82. CY <-> NU [nucleus]

Also drawn, without a connecting line: Metabolites; Protein (RAF1)

Genes and proteins (127): MAF, VCAM1, IFI44L, FIS1, DNM1L, HMOX1, CALM1, MAP1LC3A, NFATC2, STIM1, GATM, ASNS, KLF1, GALNT9, FASN, PFKFB2, ERMAP, RPTOR, NEDD4L, ABCA1, HK2, MTOR, CYB5R3, CAMK1, S100A8, ACACA, ARHGEF7, EPOR, FOXO3A, CCNE1, TMEM176B, ENHO, CCL5, TRPV4, EP300, KDR, SFI1, WDR35, SMC1A, NRF2, MAP1LC3B, CCND1, NOS3, SLCO3A1, MAPK14, TSPAN33, NLRP1, WFS1, MAPK1, MX2, C1QTNF12, CD28, KEAP1, MID1, IL15, RPS6KB1, HMBS, CAMK4, RELA, OASL, CTSE, SPINT1, NOS1, SREBF1, CDH1, GIT1, SQSTM1, RASGRP1, PLPP1, IRGC, RPS6, PAK1, CREB1, HFE, PCK2, CDC25A, SELL, TSPAN8, CHRM3, TREM3, EIF4EBP1, SLC2A4, ATP1B2, PLAC8, ICAM1, GDH1, TNF, CAMKK2, TBXT, AQP1, RAC1, IRS-1, CXCL11, GCK, SPIRE1, PARP1, CCR9, HDAC4, FAM20C, GHRH, HK1, SLC2A1, NR1I3, SLC25A21, RHD, MAMDC2, MT1, TBC1D4, ATP10D, CRTC2, MS4A3, PFKFB3, SLC38A5, AHSP, CPOX, RHAG, RAF1, TSC1, SIRT1, AKT, HIF1A, PRKAA2, ULK1, MAPK3, TSC2, PRKCA, NFE2L2

Metabolites: Ca²⁺, Theasinensins, Caulerpin, Isorhamnetin, Hydrogen sulphide, Ramipril, Homocysteine sulfinic acid, Apigenin, Estrogen, Eugenol, Glyceollin, Quercetin, Oxytocin, Bupivacaine, Betulinic acid

Linked pathways: Hypoxia
Diagram labels: CAMKK2 pathway; Small molecule; Pulsed electric field; Cytoplasm; LEGEND; mRNA; Label; Metabolites; Protein-protein dissociation; Leads to through unknown mechanism; Inhibition; Anoikis; Positive regulation of gene expression; Negative regulation of gene expression; Induced catalysis; Translocation; Plasma membrane; Nucleus; Dissociation; Apoptosis; Chemokine; Autophagy; Ubiquitination; Erythrocyte development; Glyconeogensis; Hypoxia; Heme biosynthesis; Signal transduction; Calcium channel transporter; Fatty acid biosysthesis; Cytokine; Transport; Cellcycle; Membrane
Literature for components:
- MAF: PMID 26824050
- DRP1 (DNM1L): PMID 28624623
- Ca²⁺: PMID 27449752
- CALM1: PMID 26071486, 27449752
- Theasinensins: PMID 24225153
- RPTOR: PMID 26103054
- Caulerpin: PMID 27922662
- MTOR {S2448}: PMID 25530759
- CAMK1: PMID 9822657
- ACACA {S79}: PMID 29133590
- ARHGEF7 {S516}: PMID 18184567
- FOXO3A {S321, S318}: PMID 28634229
- Isorhamnetin: PMID 24972246
- Adropin (ENHO): PMID 28473751
- Hydrogen sulphide: PMID 29038536
- EP300 {S1834}: PMID 23792675
- Ramipril: PMID 24741076
- SMC1 (SMC1A): PMID 29133590
- NOS3 {S1177}: PMID 26750873
- MAPK14 {Y122}: PMID 21193401
- WFS1: PMID 28608766
- MAPK1: PMID 15689566
- Homocysteine sulfinic acid: PMID 21193401
- Apigenin: PMID 21538580
- Estrogen: PMID 25616441
- CAMK4 {P}: PMID 12386268
- RELA: PMID 24859235
- NOS1: PMID 19073886
- GIT1: PMID 18184567
- SQSTM1: PMID 28624624
- Eugenol: PMID 25087956
- Glyceollin: PMID 23313043
- PAK1: PMID 18184568
- CREB1: PMID 23792675
- Quercetin: PMID 28642704
- [Hypoxia]: PMID 27499160
- Oxytocin: PMID 18555543
- CHRM3: PMID 26071486
- EIF4EBP1 {T37, T46, S65}: PMID 21602788
- ICAM1: PMID 19073885
- GDH1: PMID 29249655
- Poly unsaturated fatty acids: PMID 29126901
- CAMKK2: PMID 24225153, 19812359
- RAC1: PMID 18184568
- IRS-1 {S636, S639}: PMID 28634229, 23313043
- HDCA4 (HDAC4): PMID 12386268
- Bupivacaine: PMID 24859235
- Betulinic acid: PMID 26750873
- INN (GHRH): PMID 26824050
- TBC1D4 {T642}: PMID 29431615
- TSC1: PMID 21602788
- SIRT1: PMID 20357764
- AKT {T308, S473}: PMID 17869227
- PRKAA2 {T172}: PMID 24225153
- MAPK3: PMID 15689566
- TSC2 {T1462}: PMID 21602788
- PRKCA {T639}: PMID 26585419
References:
- Qiu J et al. (2014) Stimulation of glucose uptake by theasinensins through the AMP-activatedprotein kinase pathway in rat skeletal muscle cells. Biochem Pharmacol. PMID 24225153
- Schmitt JM et al. (2005) Calmodulin-dependent kinase kinase/calmodulin kinase I activity gates extracellular-regulated kinase-dependent long-term potentiation. J Neurosci. PMID 15689566
- Gocher AM et al. (2017) Akt activation by Ca2+/calmodulin-dependent protein kinase kinase 2 (CaMKK2) in ovarian cancer cells. J Biol Chem. PMID 28634229
- Cheng PY et al. (2007) The involvement of AMP-activated protein kinases in the anti-inflammatory effect of nicotine in vivo and in vitro. Biochem Pharmacol. PMID 17869227
- Hirata M et al. (2002) A comparison between 1,25-dihydroxy-22-oxavitamin D(3) and 1,25-dihydroxyvitamin D(3) regarding suppression of parathyroid hormone secretion and calcaemic action. Nephrol Dial Transplant. PMID 12386268
- Yang H et al. (2016) Clopidogrel Protects Endothelium by Hindering TNFα-Induced VCAM-1 Expression through CaMKKβ/AMPK/Nrf2 Pathway. J Diabetes Res. PMID 26824050
- Sallé-Lefort S et al. (2016) Hypoxia upregulates Malat1 expression through a CaMKK/AMPK/HIF-1α axis. Int J Oncol. PMID 27499160
- Anderson KA et al. (1998) Components of a calmodulin-dependent protein kinase cascade. Molecular cloning, functional characterization and cellular localization of Ca2+/calmodulin-dependent protein kinase kinase beta. J Biol Chem. PMID 9822657
- White MA et al. (2018) GLUT12 promotes prostate cancer cell growth and is regulated by androgens and CaMKK2 signaling. Endocr Relat Cancer. PMID 29431615
- Takai J et al. (2013) Laminar shear stress upregulates endothelial Ca²⁺-activated K⁺ channels KCa2.3 and KCa3.1 via a Ca²⁺/calmodulin-dependent protein kinase kinase/Akt/p300 cascade. Am J Physiol Heart Circ Physiol. PMID 23792675
- Kim N et al. (2016) AMPK, a metabolic sensor, is involved in isoeugenol-induced glucose uptake in muscle cells. J Endocrinol. PMID 26585419
- Yang S et al. (2015) Estrogen Activates AMP-Activated Protein Kinase in Human Endothelial Cells via ERβ/Ca(2+)/Calmodulin-Dependent Protein Kinase Kinase β Pathway. Cell Biochem Biophys. PMID 25616441
- Kwon HB et al. (2008) Long-term potentiation selectively expressed by NMDA receptors at hippocampal mossy fiber synapses. Neuron. PMID 18184568
- Yang F et al. (2017) Adropin Is a Key Mediator of Hypoxia Induced Anti-Dipsogenic Effects via TRPV4-CamKK-AMPK Signaling in the Circumventricular Organs of Rats. Front Mol Neurosci. PMID 28473751
- Chen X et al. (2017) Hydrogen Sulphide Treatment Increases Insulin Sensitivity and Improves Oxidant Metabolism through the CaMKKbeta-AMPK Pathway in PA-Induced IR C2C12 Cells. Sci Rep. PMID 29038536
- Massie CE et al. (2011) The androgen receptor fuels prostate cancer by regulating central metabolism and biosynthesis. EMBO J. PMID 21602788
- Morotomi-Yano K et al. (2012) Nanosecond pulsed electric fields activate AMP-activated protein kinase: implications for calcium-mediated activation of cellular signaling. Biochem Biophys Res Commun. PMID 23103546
- Huang Q et al. (2017) Mitochondrial fission forms a positive feedback loop with cytosolic calcium signaling pathway to promote autophagy in hepatocellular carcinoma cells. Cancer Lett. PMID 28624623
- Jo HK et al. (2014) Eugenol ameliorates hepatic steatosis and fibrosis by down-regulating SREBP1 gene expression via AMPK-mTOR-p70S6K signaling pathway. Biol Pharm Bull. PMID 25087956
- Jin SW et al. (2016) Betulinic Acid Increases eNOS Phosphorylation and NO Synthesis via the Calcium-Signaling Pathway. J Agric Food Chem. PMID 26750873
- Abbott MJ et al. (2009) CaMKK is an upstream signal of AMP-activated protein kinase in regulation of substrate metabolism in contracting skeletal muscle. Am J Physiol Regul Integr Comp Physiol. PMID 19812359
- Sinha RA et al. (2015) Thyroid hormone induction of mitochondrial activity is coupled to mitophagy via ROS-AMPK-ULK1 signaling. Autophagy. PMID 26103054
- Tian S et al. (2014) Ramipril protects the endothelium from high glucose-induced dysfunction through CaMKKβ/AMPK and heme oxygenase-1 activation. J Pharmacol Exp Ther. PMID 24741076
- Huang L et al. (2014) Enhanced expression of WD repeat-containing protein 35 via CaMKK/AMPK activation in bupivacaine-treated Neuro2a cells. PLoS One. PMID 24859235
- Dong GZ et al. (2014) AMPK activation by isorhamnetin protects hepatocytes against oxidative stress and mitochondrial dysfunction. Eur J Pharmacol. PMID 24972246
- Vara-Ciruelos D et al. (2018) Genotoxic Damage Activates the AMPK-α1 Isoform in the Nucleus via Ca2+/CaMKK2 Signaling to Enhance Tumor Cell Survival. Mol Cancer Res. PMID 29133590
- Yoon EK et al. (2013) Glyceollin improves endoplasmic reticulum stress-induced insulin resistance through CaMKK-AMPK pathway in L6 myotubes. J Nutr Biochem. PMID 23313043
- Lv C et al. (2014) Alpha Lipoic Acid Modulated High Glucose-Induced Rat Mesangial Cell Dysfunction via mTOR/p70S6K/4E-BP1 Pathway. Int J Endocrinol. PMID 25530759
- Lee ES et al. (2008) Oxytocin stimulates glucose uptake in skeletal muscle cells through the calcium-CaMKK-AMPK pathway. Regul Pept. PMID 18555543
- Jin L et al. (2018) The PLAG1-GDH1 Axis Promotes Anoikis Resistance and Tumor Metastasis through CamKK2-AMPK Signaling in LKB1-Deficient Lung Cancer. Mol Cell. PMID 29249655
- Kang S et al. (2018) Omega-3 polyunsaturated fatty acids protect human hepatoma cells from developing steatosis through FFA4 (GPR120). Biochim Biophys Acta Mol Cell Biol Lipids. PMID 29126901
- Dhanya R et al. (2017) Quercetin, a Lead Compound against Type 2 Diabetes Ameliorates Glucose Uptake via AMPK Pathway in Skeletal Muscle Cell Line. Front Pharmacol. PMID 28642704
- Ghislat G et al. (2012) Withdrawal of essential amino acids increases autophagy by a pathway involving Ca2+/calmodulin-dependent kinase kinase-β (CaMKK-β). J Biol Chem. PMID 23027865
- Iwabu M et al. (2010) Adiponectin and AdipoR1 regulate PGC-1alpha and mitochondria by Ca(2+) and AMPK/SIRT1. Nature. PMID 20357764
- Yu H et al. (2017) Metabolic reprogramming and AMPKα1 pathway activation by caulerpin in colorectal cancer cells. Int J Oncol. PMID 27922662
- Martinelli R et al. (2009) ICAM-1-mediated endothelial nitric oxide synthase activation via calcium and AMP-activated protein kinase is required for transendothelial lymphocyte migration. Mol Biol Cell. PMID 19073885
- Wang N et al. (2015) Autocrine Activation of CHRM3 Promotes Prostate Cancer Growth and Castration Resistance via CaM/CaMKK-Mediated Phosphorylation of Akt. Clin Cancer Res. PMID 26071486
- Saneyoshi T et al. (2008) Activity-dependent synaptogenesis: regulation by a CaM-kinase kinase/CaM-kinase I/betaPIX signaling complex. Neuron. PMID 18184567
- Takasawa K et al. (2017) Claudin-18 coupled with EGFR/ERK signaling contributes to the malignant potentials of bile duct cancer. Cancer Lett. PMID 28624624
- Kim JH et al. (2011) The glutamate agonist homocysteine sulfinic acid stimulates glucose uptake through the calcium-dependent AMPK-p38 MAPK-protein kinase C zeta pathway in skeletal muscle cells. J Biol Chem. PMID 21193401
- Tong X et al. (2012) Apigenin, a chemopreventive bioflavonoid, induces AMP-activated protein kinase activation in human keratinocytes. Mol Carcinog. PMID 21538580
- Marcelo KL et al. (2016) The Ca(2+)/Calmodulin/CaMKK2 Axis: Nature's Metabolic CaMshaft. Trends Endocrinol Metab. PMID 27449752
- Wang Y et al. (2017) WSF-P-1, a novel AMPK activator, promotes adiponectin multimerization in 3T3-L1 adipocytes. Biosci Biotechnol Biochem. PMID 28608766
- Harten SK et al. (2009) Regulation of renal epithelial tight junctions by the von Hippel-Lindau tumor suppressor gene involves occludin and claudin 1 and is independent of E-cadherin. Mol Biol Cell. PMID 19073886